HYPOCOTYL-ROOT_JUNCTION
Arabidopsis thaliana, PlantGSEA

PO:0004724 hypocotyl-root junction

Authors: TAIR workers
Collection: PO

Genes (13):
- AHL22 (AT-hook motif nuclear-localized protein 22)
- AT1G48800 (Terpenoid cyclases/Protein prenyltransferases superfamily protein)
- AT1G80580 (Integrase-type DNA-binding superfamily protein)
- AT2G28680 (RmlC-like cupins superfamily protein)
- DRIP1 (DREB2A-interacting protein 1)
- ECIP1 (MA3 domain-containing protein)
- GRP2 (glycine rich protein 2)
- HO3 (heme oxygenase 3)
- HO4 (heme oxygenase 4)
- KNAT3 (homeobox protein knotted-1-like 3)
- MLO10 (Seven transmembrane MLO family protein)
- QRT1 (Pectin lyase-like superfamily protein)
- THIC (thiaminC)
